Possible Homo sapiens genes, matched automatically to the figure's text: RET, TSHR, NTRK1, PTEN, RAP1B

Caption: Altered signaling pathways and mouse models of thyroid cancer. Mouse models are indicated by an (*). Aberrant signaling through receptor tyrosine kinases (RTK) such as the RET and NTRK1 receptors induce papillary thyroid cancer (PTC). Overactivation of the RAS/RAF/MEK/ERK pathway (or MAPK signaling pathway) leads to PTC. The BRAFV600E mutation results in constitutive activation of BRAF and is commonly found in PTC. RAS overactivation is common to both papillary and follicular thyroid cancer (FTC) models. TSH receptor (TSHR) signaling via adenyl cyclases/cAMP/protein kinase A (PKA) is important for normal thyroid growth, but only a few models of TSHR overactivation develop thyroid cancer (Prkar1aΔ2/+, Rap1bG12V). The adrenergic receptor may also contribute to thyroid cancer development also through increased cAMP and signaling via pathways such as MAPK and protein kinase C (PKC). Overactivation in the PI3K-AKT signaling pathway via cell-surface receptors such TSHR or inactivation of the phosphatase, PTEN, are important for FTC tumorigenesis. TRßPV/PV mice also have PI3K-AKT overactivation and develop FTC. Please see text for additional details regarding these mouse models.
Paper: Lessons from Mouse Models of Thyroid Cancer. Caroline S. Kim, et al. Thyroid. 2009 Dec;19(12):1317-1331. PMC2861953, FIG. 2
Pathway figure: Altered signaling pathways and mouse models of thyroid cancer
